Regulon: HrcA regulon
Species: Burkholderia sp. 383
Database: RegPrecise 3
Biological process: Heat shock response
Effector: Heat shock
Regulator family: HrcA
Regulog: HrcA - Burkholderia
Regulator type: Transcription factor
Regulation mode: repressor
Size: 3 genes in 2 operons
Method: comparative genomics reconstruction; positions are relative to the first gene's start codon

Regulated operons:
- rpoH. Site: TTAGCACTCGTCTTGCGGGAGTGCTAA at -90 (score 7.2). Genes: rpoH (Bcep18194_A6145): Heat shock response RNA polymerase sigma factor RpoH (Sigma 32).
- groS-groL. Site: TTAGCACTCGCTGCACGAGAGTGCTAA at -100 (score 7.9). Genes: groS (Bcep18194_A3954): Heat shock protein 60 family co-chaperone GroES; groL (Bcep18194_A3955): Heat shock protein 60 family chaperone GroEL.
